Cytidine monophosphate-N-acetylneuraminic acid hydroxylase (gene CMAH, UniProt O97598, HMDBP14332); also called CMP-N-acetylneuraminic acid hydroxylase, CMP-N-acetylneuraminate monooxygenase, CMP-Neu5Ac hydroxylase, CMP-NeuAc hydroxylase

Organism: Pan troglodytes
EC: 1.14.18.2
Specific function: Sialic acids are components of carbohydrate chains of glycoconjugates and are involved in cell-cell recognition and cell-pathogen interactions. Catalyzes the conversion of CMP-N-acetylneuraminic acid (CMP-Neu5Ac) into its hydroxylated derivative CMP-N-glycolylneuraminic acid (CMP-Neu5Gc), a sialic acid abundantly expressed at the surface of many cells.
Domains: Rieske (PF00355)

Pathways:
Amino sugar and nucleotide sugar metabolism (map00520); N-acetylneuraminate metabolism

Gene Ontology:
Biological process: N-acetylneuraminate metabolic process
Cellular component: cytoplasm
Molecular function: 2 iron, 2 sulfur cluster binding; metal ion binding; CMP-N-acetylneuraminate monooxygenase activity

References:
PMID 9751737